# Aldosterone hemiacetal
KEGG compound C18039
Also called: 11beta,18-Epoxy-18,21-dihydroxypregn-4-ene-3,20-dione

Properties:
  Formula: C21H28O5
  Exact mass: 360.1937
  Mol weight: 360.44

Reactions:
  Aldosterone <=> Aldosterone hemiacetal (R08953)

Pathways:
  Steroid hormone biosynthesis (map00140)

Classification:
  Lipids > ST  Sterol lipids > ST02 Steroids > ST0203 C21 steroids (gluco/mineralocorticoids, progestogins) and derivatives

Cross-references:
  CAS: 6251-69-0
  PubChem: 96024259
  ChEBI: 30834
  LIPIDMAPS: LMST02030145
